22q11.2 copy number variation syndrome
Homo sapiens pathway, WikiPathways WP4657
Classified as: disease pathway; neurological disorder pathway; velocardiofacial syndrome

The 22q11.2 deletion syndrome can result in the loss of up to 46 protein-coding genes, which have wide-spread effects on human development. The loss of TBX1 is thought to be responsible for a large proportion of the 22q11.2DS phenotype, due its role in the development of the heart, thymus, thyroid, parathyroids and more.

Interactions (the order is not curated; it follows the arrows of the diagram):
1. Increased expression in gastric and other cancers is linked to DGCR9 (DGCR5)
2. Candidate gene for oculo-auriculo-vertebral spectrum (OAVS) asymmetry is linked to GSC2
3. DGCR2 stimulates RELN (PMID 29305086)
4. DGCR5 drives transcription or translation of LINC00037 RNA
5. LINC00037 RNA stimulates EGFR (PMID 29393141)
6. ESS2 -> [mRNA Processing] (PMID 9710624)
7. FOXC1 is required for FOXC1 (stimulated by SHH; PMID 12533514)
8. Proline => 1-pyrroline-5-carboxylate (catalysed by PRODH)
9. 1-pyrroline-5-carboxylate => L-Glutamic gamma-semialdehyde
10. L-Glutamic gamma-semialdehyde => 1-pyrroline-5-carboxylate
11. L-Glutamic gamma-semialdehyde => Ornithine (catalysed by OAT)
12. L-Glutamic gamma-semialdehyde => Glutamate (catalysed by ALDH4A1)
13. Glutamate => Glutamine
14. Glutamate => 2-oxoglutaric acid (catalysed by GLUD1)
15. FOXC2 drives transcription or translation of FOXC2 (stimulated by SHH; PMID 12533514)
16. FOXA2 drives transcription or translation of FOXA2 (stimulated by SHH; PMID 12533514)
17. TSKS => TSKS (catalysed by TSSK2; PMID 15044604)
18. Riluzole -| Glutamate
19. RORC drives transcription or translation of RORC (stimulated by ESS2; PMID 29454968)
20. RORC is linked to Circadian expression cycle
21. RORC stimulates ARNTL (BMAL1) (PMID 16267379, 15821743)
22. TBX1 drives transcription or translation of TBX1 (stimulated by FOXA2, (FOXC1, FOXC2); PMID 12533514)
23. TBX1 -| ALDH1A2 (Mouse model tbx1 null --> significant upregulation; PMID 16109395)
24. TBX1 -> (CYP26B1, CYP26A1, CYP26C1) (Mouse model TBX1+/- --> significant downregulation; PMID 16109395)
25. TBX1 -> GBX2 (Strong epistasis; PMID 15996652)
26. TBX1 -> FGF10 (Co-expressed in mice; PMID 12223416, 15175244, 17000704)
27. TBX1 is linked to NKX2-5 (PMID 16556915)
28. TBX1 -> PITX2 (dashed line; Co-expression of TBX1 and PITX2; TBX1 and NKX2-5 co-regulate PITX2 expression; PMID 16556915)
29. TBX1 -| SRF (SRF1 mRNA is not affected; PMID 19745164)
30. GBX2 -> cNCC patterning
31. NKX2-5 -> PITX2 (dashed line)
32. NKX2-5 -> ACTC1 (dashed line; PMID 8887666)
33. PITX2 -> Asymmetric remodelling of PAA
34. SRF is linked to NKX2-5 (SRF recruited CRKL to transcribe ACTC1 in; PMID 8887666)
35. SRF -> ACTA2 (dashed line; PMID 17046230)
36. SRF is linked to ACTC1 (PMID 8887666)
37. ACTA2 -> (Premature) muscular differentiation
38. CHRD -> TBX1 (dashed line; PMID 19247433)
39. HAND2 stimulates UFD1 (PMID 10024240)
40. UFD1 -> degradation of ubiquitin fusion proteins (PMID 9063746)
41. Retinoic acid -| TBX1 (dashed line; PMID 15736167)
42. CLTCL1 -> SLC2A4 (PMID 19478182)
43. CLTCL1 -| Neurite outgrowth in neural precursor cells (PMID 26068709)
44. HIRA -> PAX3 (PMID 9731536)
45. HIRA -> HIRIP3 (PMID 9710638)
46. HIRA -> ASF1A (The 2 proteins appeared to interact within a pathway involving the flux of heterochromatic proteins through PML nuclear bodies; PMID 15621527)
47. HIRA -> nucleosome assembly during sperm nucleus decondensation (found in drosophila; PMID 16251970)
48. HIRA -> cell cycle-dependent histone gene transcription (PMID 9731536)
49. ASF1A -> CBX5 (dashed line; interaction between HIRA and ASF1A is rate limiting for the formation of SAHF; PMID 15621527)
50. CLDN5 binds CLDN3 (PMID 12909588)
51. CLDN5 binds CLDN1 (PMID 12909588)
52. C22orf39 is linked to unknown function
53. CDC45 -> DNA unwinding during replication elongation (PMID 16483939)
54. GP1BB binds GP1BA
55. MRPL40 binds 39S mitochondrial large ribosomal subunit (PMID 11543634)
56. 39S mitochondrial large ribosomal subunit -> [Mitochondrial translation]
57. SEPTIN5 => SEPTIN5 (catalysed by PRKN; PMID 14559152, 18845538)
58. SEPTIN5 binds Syntaxin (PMID 10321247)
59. SEPTIN5 binds SEPTIN11 (PMID 16767699)
60. SEPTIN5 binds SEPTIN8 (PMID 12909369, 12023038)
61. SEPTIN5 is linked to cell division cycle regulatory protein cytoskeleton organization neurotransmitter release
62. SEPTIN5 -> degradation
63. Syntaxin -| Exocytosis (PMID 10321247)
64. (CLDN1, CLDN3) -> [Tight junction]
65. Citrate [mitochondria] -> Citrate (catalysed by SLC25A1)
66. retinal => Retinoic acid (catalysed by ALDH1A2)
67. Retinoic acid => 4-hydroxyretinoic acid (catalysed by (CYP26B1, CYP26A1, CYP26C1))
68. Retinoic acid => 4-oxo-Retinoic acid (catalysed by (CYP26B1, CYP26A1, CYP26C1))
69. VWF stimulates GP1BB:GP1BA:GP5:GP9 complex
70. FGF8 drives transcription or translation of FGF8 (stimulated by TBX1; FGF8 expression is reduced in TBX1 null embryos; Unclear whether direct or direct interaction; PMID 12223416)
71. FGF8 is linked to GBX2 (Epistasis; PMID 15996652)
72. (FGFR2, FGFR1) modifies (FGFR2, FGFR1) (stimulated by FGF8; PMID 16399079)
73. (FGFR2, FGFR1) binds CRKL (tyrosine phosphorylation and subsequent binding of fgfr1; PMID 16399079)
74. CRKL -> (Premature) differentiation of SHF cells
75. HES1 drives transcription or translation of HES1 (stimulated by TBX1; PMID 20122914)
76. HES1 is linked to [Notch signalling]
77. HES1 -> Neurogenesis and neural differentiation
78. [Notch signalling] -> Neurogenesis and neural differentiation
79. MAG binds RTN4R (PMID 12422217)
80. RTN4R stimulates [p75 NTR receptor-mediated signaling] (PMID 12422217)
81. RTN4 binds RTN4R (PMID 11201742)
82. SCARF2 -> Intracellular signaling (PMID 22140376)
83. KLHL22 binds RBX1:CUL3:BCR(KLHL22) E3 ubiquitin ligase complex:KLHL22 complex (PMID 19995937)
84. CCDC188 is linked to unknown function possible candidate for retinitis pigmentosa
85. DGCR6L binds PAK4 (PMID 19778628)
86. USP41 (USP41P) is linked to unknown function ubiquitin carboxyl-terminal hydrolase activity
87. ZNF74 binds POLR2A (PMID 9346935)
88. ZDHHC8 stimulates CDC42 (Activation)
89. CDC42 -> Axonal growth
90. RTL10 -| BCL2 (PMID 23055042)
91. BCL2 -| [Apoptosis]
92. TXNRD2 -> mitochondrial redox homeostasis
93. RANBP1 binds XPO1 (PMID 10601307, 10779340)
94. RANBP1 binds KPNB1 (PMID 10779340, 10473610)
95. RANBP1 binds RANGAP1:RCC1:TNPO1:RAN:RANBP1 complex (PMID 7616957, 16428860, 11832950, 7882974)
96. XPO1 -> [Nuclear transport]
97. KPNB1 -> [Nuclear transport]
98. RANGAP1:RCC1:TNPO1:RAN:RANBP1 complex -> [Nuclear transport]
99. ARVCF binds CDH15 (PMID 11058098)
100. ARVCF -> [Cell junction organization]
101. CDH15 -> [Cell junction organization]
102. DGCR8 binds DROSHA:DGCR8 complex
103. DROSHA:DGCR8 complex -> (hsa-miR-194-1, hsa-miR-363, hsa-miR-150, hsa-miR-185) (dashed line; PMID 25084529, 23332760)
104. DROSHA:DGCR8 complex stimulates hsa-miR-9-5p (PMID 24449907)
105. hsa-miR-9-5p -| DRD2 (PMID 24675081)
106. TRMT2A -> [tRNA modification in the nucleus and cytosol] (PMID 30502085)
107. TRMT2A -| [Cellular proliferation] (PMID 30502085)
108. TANGO2 is linked to unclear function possibly involved in mitochondria function neurodevelopment
109. hsa-miR-185 -| EMC10 (PMID 18469815, 23332760)
110. EMC10 -> Neuronal inhibition
111. exact function unknown is linked to GNB1L
112. GNB1L -> [G protein signaling pathways]
113. Dopamine => 3-Methoxytyramine (catalysed by COMT)
114. DOPAC => Homovanillic acid (catalysed by COMT)
115. Norepinephrine => Normetanephrine (catalysed by COMT)
116. PLK1 => PLK1 (catalysed by RBX1:CUL3:BCR(KLHL22) E3 ubiquitin ligase complex:KLHL22 complex; PMID 24067371, 23455478)
117. Epinephrine => DL-Metanephrine (catalysed by COMT)
118. DEPDC5 binds GATOR1 complex:NPRL3:NPRL2:DEPDC5 complex
119. DEPDC5 => DEPDC5 (catalysed by RBX1:CUL3:BCR(KLHL22) E3 ubiquitin ligase complex:KLHL22 complex; PMID 29769719)
120. Dopamine stimulates DRD2
121. P2RX6 drives transcription or translation of P2RX6 (stimulated by TP53; PMID 9242461)
122. P2RX6 stimulates [Purinergic signaling]
123. hsa-mir-649 -| MALT1 (PMID 27813118)
124. MED15 stimulates (SREBF1, SREBF2) (PMID 16799563)
125. (SREBF1, SREBF2) stimulates [Activation of gene expression by SREBF (SREBP)] (PMID 16799563)
126. SERPIND1 binds (Heparin, Dermatan sulfate)
127. SERPIND1 stimulates [Complement and coagulation cascades]
128. SNAP29 -> Vesicle fusion at the endoplasmic reticulum or Golgi membranes (PMID 23231787)
129. CRKL stimulates [Reelin signaling pathway]
130. AIFM3 -> Apoptosis through caspase activation (PMID 15764604)
131. LZTR1 binds RAF1:SHOC2:PPP1CB complex (PMID 30368668)
132. RAF1:SHOC2:PPP1CB complex -> [RAS/MAPK signal transduction]
133. THAP7 binds HIST1H4A (H4C1) (PMID 15561719)
134. THAP7 binds HDAC3 (PMID 15561719)
135. THAP7 binds NCOR1 (PMID 15561719)
136. 1-phosphatidyl-1D-myo-inositol(1−) => 1-phosphatidyl-1D-myo-inositol 4-phosphate(3−) (catalysed by PI4KA; Rhea 19877; PMID 7961848)
137. ATP(4−) => ADP(3−) (catalysed by PI4KA; Rhea 19877; PMID 7961848)
138. Arginine -> Arginine (catalysed by SLC7A4; PMID 9598310)
139. Lysine -> Lysine (catalysed by SLC7A4; PMID 9598310)
140. Ornithine -> Ornithine (catalysed by SLC7A4; PMID 9598310)
141. ATP binds P2RX6
142. RAF1 modifies RAF1 (catalysed by LZTR1; PMID 30368668)

Also drawn, without a connecting line: DGCR10; CA15P1; DGCR11; TSSK1A; BCRP7; LINC01311; RN7SL168P; LINC00895; KRT18P62; SEPTIN5; POLR2A; RNY1P9; RNU6-225P; hsa-mir-1286; FAM230G; LINC00896; SNORA77B; hsa-mir-4761 (MIR4761); hsa-miR-3618; hsa-mir-1306 (MIR1306); hsa-mir-6816 (MIR6816); TUBA3FP; P2RX6P; TUBA3GP; BCRP2; POM121L7P; RN7SL812P; KRT18P5; CCDC74BP1; SMPD4P1; IGLL4P; SLC9A3P2; ABHD17AP4; POM121L4P; BCRP5; TMEM191A; LINC01637

Genes and proteins (163): FAM230E, DGCR10, CA15P1, DGCR11, TSSK1A, BCRP2, POM121L7P, ABHD17AP4, TP53, MAG, RANGAP1, PLK1, KRT18P62, PRKN, BCL2, LINC01311, RBX1, XPO1, RNY1P9, POLR2A, P2RX6P, RN7SL168P, PAK4, KRT18P5, CLDN1, NCOR1, RORC, NPRL3, CLDN3, CUL3, DGCR5, RNU6-225P, RCC1, POM121L4P, LINC01637, SMPD4P1, SREBF1, TNPO1, RTN4, HDAC3, DEPDC5, SLC9A3P2, BMAL1, FAM230G, TUBA3GP, LINC00895, BCRP5, RELN, IGLL4P, RAN, SREBF2, SNORA77B, SEPTIN8, TUBA3FP, H4C1, RN7SL812P, MALT1, TMEM191A, C22orf39, CCDC74BP1, NPRL2, CDH15, SEPTIN11, hsa-miR-9-5p, VWF, GP1BB, GP1BA, DRD2, GP5, LINC00037, GP9, SERPIND1, GLUD1, CCDC188, MIR4761, ARVCF, RAF1, MED15, ALDH4A1, KLHL22, LZTR1, UFD1, THAP7, SLC7A4, DGCR6L, LRRC74B, OAT, TSSK2, hsa-mir-1286, HIRIP3, HAND2, SHOC2, RTN4R, CDC45, SLC2A4, SEPTIN5, TANGO2, DGCR2, hsa-miR-3618, LINC00896, GSC2, CLDN5, GNB1L, AIFM3, TXNRD2, RANBP1, RTL10, ZNF74, PPP1CB, P2RX6, ESS2, CBX5, TRMT2A, PI4KA, ASF1A, MRPL40, MIR6816, USP41P, CLTCL1, HIRA, MIR1306, PAX3, TSKS, hsa-mir-649, FGF10, SLC25A1, CRKL, SCARF2, EMC10, SRF, DROSHA, FOXA2, hsa-miR-194-1, PRODH, FGF8, CYP26B1, COMT, CHRD, FOXC1, SHH, CYP26A1, PITX2, ZDHHC8, FGFR2, DGCR8, TBX1, hsa-miR-185, CYP26C1, FOXC2, FGFR1, hsa-miR-363, NKX2-5, hsa-miR-150, ALDH1A2, SNAP29, CDC42, HES1, GBX2, ACTA2, ACTC1, EGFR, BCRP7, KPNB1

Metabolites: Heparin, Ornithine, 1-phosphatidyl-1D-myo-inositol(1−), 1-phosphatidyl-1D-myo-inositol 4-phosphate(3−), Arginine, ATP(4−), Dermatan sulfate, Lysine, ADP(3−), ATP, 2-oxoglutaric acid, Citrate, L-Glutamic gamma-semialdehyde, Proline, Glutamine, Glutamate, Riluzole, 1-pyrroline-5-carboxylate, retinal, Normetanephrine, Homovanillic acid, Retinoic acid, 4-oxo-Retinoic acid, Norepinephrine, Dopamine, DL-Metanephrine, Epinephrine, 4-hydroxyretinoic acid, DOPAC, 3-Methoxytyramine

Linked pathways: Mitochondrial translation; tRNA modification in the nucleus and cytosol; Cell junction organization; p75 NTR receptor-mediated signaling; Complement and coagulation cascades; Nuclear transport; Apoptosis; Reelin signaling pathway; Purinergic signaling; Cellular proliferation; Activation of gene expression by SREBF (SREBP); mRNA Processing; Tight junction; G protein signaling pathways; Insulin signaling; Dopamine metabolism; Blood clotting cascade; Heart development; Neurotransmitter clearance; Translocation of SLC2A4 to the plasma membrane; RAS/MAPK signal transduction; Urea cycle; TCA cycle; Notch signalling; GP1b-IX-V activation signaling
Diagram labels: Legend; Data node for a gene or its product; Gene Product; chr22:18,912,231; LCR22A <19,000,000; Metabolite; Data node for a metabolite; Centromere; Data node for a micro RNA or another RNA gene; miRna; Data node for a pseudo gene; Pathway; Data node for a pathway; Schizophrenia risk gene; MIM-conversion of a compound to another; MIM-catalysis of a compound by an enzyme; MIM-inhibition of a compound's function or a process; MIM-transcription-translation of a gene; Dashed line indicates unclear mechanism of interaction/unclear intermediates; Translocation; Complex; Mitochondrion; Ubiquitinated protein; Phosphorylated protein; Mesenchyme; Ectoderm; Second heart field; Neurite outgrowth; LCR22D 21,500,000; chr22:21,465,672; LCR22B 20,500,000; LCR22C 21,000,000
Notes on components:
- hsa-miR-9-5p: NEEDS VERIFICATION! assumption based on study finding dgcr8 deletion increases drd2 expression which is only a target to hsa-miR-9 according to mirtarbase
- Citrate: mitochondrial matrix citrate
- RTN4R: also known as Nogo-66 Receptor (NgR) or Nogo receptor 1
- GSC2: DNA sequence-specific recognition of sites bound by the Drosophila anterior morphogen, Bicoid
- RTL10: BH3-only, Bop
- SLC25A1: Altered mitochondrial metabolism
- SLC25A1: Causative gene for Combined D-2- and L-2-hydroxyglutaric aciduria
- CRKL: In epistasis with TBX1
- CDC42: ONLY isoform 2, which is brain-specific; CDC42PALM
- GP1BB: Involved in Macrothrombocytopenia development
- GP1BB: Responsible for Bernard-Soulier syndrome
- Citrate: Cytplasm citrate
Literature for components:
- GSC2: PMID 9700206
- MRPL40: PMID 9790763
- SLC25A1: PMID 23454892
- GP1BB: PMID 23284264
References:
- de la Morena MT et al. (2013) Signature MicroRNA expression patterns identified in humans with 22q11.2 deletion/DiGeorge syndrome. Clin Immunol. PMID 23454892
- Yamagishi H et al. (1999) A molecular pathway revealing a genetic basis for human cardiac and craniofacial defects. Science. PMID 10024240
- Fournier AE et al. (2001) Identification of a receptor mediating Nogo-66 inhibition of axonal regeneration. Nature. PMID 11201742
- Wong K et al. (1994) Cloning and characterization of a human phosphatidylinositol 4-kinase. J Biol Chem. PMID 7961848
- Molinard-Chenu A et al. (2018) The Candidate Schizophrenia Risk Gene DGCR2 Regulates Early Steps of Corticogenesis. Biol Psychiatry. PMID 29305086
- Beck J et al. (2013) Ubiquitylation-dependent localization of PLK1 in mitosis. Nat Cell Biol. PMID 23455478
- Urano T et al. (1997) Cloning of P2XM, a novel human P2X receptor gene regulated by p53. Cancer Res. PMID 9242461
- Wang KC et al. (2002) P75 interacts with the Nogo receptor as a co-receptor for Nogo, MAG and OMgp. Nature. PMID 12422217
- Hao Z et al. (2004) Expression analysis of the human testis-specific serine/threonine kinase (TSSK) homologues. A TSSK member is present in the equatorial segment of human sperm. Mol Hum Reprod. PMID 15044604
- Sellier C et al. (2014) Decreased DGCR8 expression and miRNA dysregulation in individuals with 22q11.2 deletion syndrome. PLoS One. PMID 25084529
- Nahorski MS et al. (2015) A novel disorder reveals clathrin heavy chain-22 is essential for human pain and touch development. Brain. PMID 26068709
- Chun S et al. (2014) Specific disruption of thalamic inputs to the auditory cortex in schizophrenia models. Science. PMID 24904170
- Roberts C et al. (2005) Retinoic acid down-regulates Tbx1 expression in vivo and in vitro. Dev Dyn. PMID 15736167
- Li X et al. (2010) DGCR6L, a novel PAK4 interaction protein, regulates PAK4-mediated migration of human gastric cancer cell via LIMK1. Int J Biochem Cell Biol. PMID 19778628
- Weitz SH et al. (2014) Processing of microRNA primary transcripts requires heme in mammalian cells. Proc Natl Acad Sci U S A. PMID 24449907
- Choi P et al. (2003) SEPT5_v2 is a parkin-binding protein. Brain Res Mol Brain Res. PMID 14559152
- Takada I et al. (2018) Ess2 bridges transcriptional regulators and spliceosomal complexes via distinct interacting domains. Biochem Biophys Res Commun. PMID 29454968
- Ni C et al. (2018) Role of DiGeorge syndrome critical region gene 9, a long noncoding RNA, in gastric cancer. Onco Targets Ther. PMID 29719408
- Zhang X et al. (2012) Human Bop is a novel BH3-only member of the Bcl-2 protein family. Protein Cell. PMID 23055042
- Zhang R et al. (2005) Formation of MacroH2A-containing senescence-associated heterochromatin foci and senescence driven by ASF1a and HIRA. Dev Cell. PMID 15621527
- Funke B et al. (1998) Isolation and characterization of a human gene containing a nuclear localization signal from the critical region for velo-cardio-facial syndrome on 22q11. Genomics. PMID 9790763
- Neville MJ et al. (2004) Identification and characterization of ANKK1: a novel kinase gene closely linked to DRD2 on chromosome band 11q23.1. Hum Mutat. PMID 15146457
- Shi S et al. (2014) MicroRNA-9 and microRNA-326 regulate human dopamine D2 receptor expression, and the microRNA-mediated expression regulation is altered by a genetic variant. J Biol Chem. PMID 24675081
- McDonald-McGinn DM et al. (2013) Hemizygous mutations in SNAP29 unmask autosomal recessive conditions and contribute to atypical findings in patients with 22q11.2DS. J Med Genet. PMID 23231787
- Zunner D et al. (2010) GABA(B) receptor subunit 1 binds to proteins affected in 22q11 deletion syndrome. Biochem Biophys Res Commun. PMID 20036641
- Bedeschi MF et al. (2010) Unmasking of a Recessive SCARF2 Mutation by a 22q11.12 de novo Deletion in a Patient with Van den Ende-Gupta Syndrome. Mol Syndromol. PMID 22140376
- West MB et al. (2013) Human GGT2 does not autocleave into a functional enzyme: A cautionary tale for interpretation of microarray data on redox signaling. Antioxid Redox Signal. PMID 23682772
- Choi M et al. (2009) Chordin is a modifier of tbx1 for the craniofacial malformations of 22q11 deletion syndrome phenotypes in mouse. PLoS Genet. PMID 19247433
- Plafker K et al. (2000) Facilitated nucleocytoplasmic shuttling of the Ran binding protein RanBP1. Mol Cell Biol. PMID 10779340
- Yang F et al. (2006) An ARC/Mediator subunit required for SREBP control of cholesterol and lipid homeostasis. Nature. PMID 16799563
- Xu B et al. (2013) Derepression of a neuronal inhibitor due to miRNA dysregulation in a schizophrenia-related microdeletion. Cell. PMID 23332760
- Pacek M et al. (2006) Localization of MCM2-7, Cdc45, and GINS to the site of DNA unwinding during eukaryotic DNA replication. Mol Cell. PMID 16483939
- Beites CL et al. (1999) The septin CDCrel-1 binds syntaxin and inhibits exocytosis. Nat Neurosci. PMID 10321247
- Lorain S et al. (1998) Core histones and HIRIP3, a novel histone-binding protein, directly interact with WD repeat protein HIRA. Mol Cell Biol. PMID 9710638
- Chen J et al. (2018) KLHL22 activates amino-acid-dependent mTORC1 signalling to promote tumorigenesis and ageing. Nature. PMID 29769719
- Xu H et al. (2004) Tbx1 has a dual role in the morphogenesis of the cardiac outflow tract. Development. PMID 15175244
- Chang YH et al. (2019) TRMT2A is a novel cell cycle regulator that suppresses cell proliferation. Biochem Biophys Res Commun. PMID 30502085
- Takase K et al. (2001) Association of ZNF74 gene genotypes with age-at-onset of schizophrenia. Schizophr Res. PMID 11705709
- Liu M et al. (2008) Parkin regulates Eg5 expression by Hsp70 ubiquitination-dependent inactivation of c-Jun NH2-terminal kinase. J Biol Chem. PMID 18845538
- Ishiguro H et al. (2010) Supportive evidence for reduced expression of GNB1L in schizophrenia. Schizophr Bull. PMID 19011233
- Vitelli F et al. (2002) A genetic link between Tbx1 and fibroblast growth factor signaling. Development. PMID 12223416
- Pizzuti A et al. (1997) UFD1L, a developmentally expressed ubiquitination gene, is deleted in CATCH 22 syndrome. Hum Mol Genet. PMID 9063746
- Zhang Y et al. (2017) MicroRNA-649 promotes HSV-1 replication by directly targeting MALT1. J Med Virol. PMID 27813118
- Cui Y et al. (2020) LncRNA FAM230B Promotes Gastric Cancer Growth and Metastasis byRegulating the miR-27a-5p/TOP2A Axis. Dig Dis Sci. PMID 32910366
- Sperandeo MP et al. (1998) The gene encoding a cationic amino acid transporter (SLC7A4) maps to the region deleted in the velocardiofacial syndrome. Genomics. PMID 9598310
- Vassilopoulos S et al. (2009) A role for the CHC22 clathrin heavy-chain isoform in human glucose metabolism. Science. PMID 19478182
- Dykes IM et al. (2014) HIC2 is a novel dosage-dependent regulator of cardiac development located within the distal 22q11 deletion syndrome region. Circ Res. PMID 24748541
- Gong X et al. (2018) LINC00037 Inhibits Proliferation of Renal Cell Carcinoma Cells in an Epidermal Growth Factor Receptor-Dependent Way. Cell Physiol Biochem. PMID 29393141
- Byrd NA et al. (2005) Loss of Gbx2 results in neural crest cell patterning and pharyngeal arch artery defects in the mouse embryo. Dev Biol. PMID 15996652
- Nowotschin S et al. (2006) Tbx1 affects asymmetric cardiac morphogenesis by regulating Pitx2 in the secondary heart field. Development. PMID 16556915
- Si ZH et al. (1998) The exon splicing silencer in human immunodeficiency virus type 1 Tat exon 3 is bipartite and acts early in spliceosome assembly. Mol Cell Biol. PMID 9710624
- Guillaumond F et al. (2005) Differential control of Bmal1 circadian transcription by REV-ERB and ROR nuclear receptors. J Biol Rhythms. PMID 16267379
- Williams NM et al. (2008) Strong evidence that GNB1L is associated with schizophrenia. Hum Mol Genet. PMID 18003636
- Singh BB et al. (1999) The zinc finger cluster domain of RanBP2 is a specific docking site for the nuclear export factor, exportin-1. J Biol Chem. PMID 10601307
- Coyne CB et al. (2003) Role of claudin interactions in airway tight junctional permeability. Am J Physiol Lung Cell Mol Physiol. PMID 12909588
- Williams HJ et al. (2007) Is COMT a susceptibility gene for schizophrenia? Schizophr Bull. PMID 17412710
- Takeda E et al. (2005) Phosphorylation of RanGAP1 stabilizes its interaction with Ran and RanBP1. Cell Struct Funct. PMID 16428860
- Metzger T et al. (2013) CUL3 and protein kinases: insights from PLK1/KLHL22 interaction. Cell Cycle. PMID 24067371
- Ivins S et al. (2005) Microarray analysis detects differentially expressed genes in the pharyngeal region of mice lacking Tbx1. Dev Biol. PMID 16109395
- Glaeser AB et al. (2020) Candidate genes of oculo-auriculo-vertebral spectrum in 22q region: A systematic review. Am J Med Genet A. PMID 32893956
- Yi Z et al. (2020) Comparative exome sequencing reveals novel candidate genes for retinitis pigmentosa. EBioMedicine. PMID 32454406
- Jennions E et al. (2019) TANGO2 deficiency as a cause of neurodevelopmental delay with indirect effects on mitochondrial energy metabolism. J Inherit Metab Dis. PMID 31276219
- Stark KL et al. (2008) Altered brain microRNA biogenesis contributes to phenotypic deficits in a 22q11-deletion mouse model. Nat Genet. PMID 18469815
- Song JY et al. (2019) HIC2, a new transcription activator of SIRT1. FEBS Lett. PMID 31127867
- Chen L et al. (2009) Tbx1 regulates proliferation and differentiation of multipotent heart progenitors. Circ Res. PMID 19745164
- Liu N et al. (2006) Coactivator control of cardiovascular growth and remodeling. Curr Opin Cell Biol. PMID 17046230
- Gottlieb S et al. (1998) Goosecoid-like, a gene deleted in DiGeorge and velocardiofacial syndromes, recognizes DNA with a bicoid-like specificity and is expressed in the developing mouse brain. Hum Mol Genet. PMID 9700206
- Bläser S et al. (2002) Human septin-septin interaction: CDCrel-1 partners with KIAA0202. FEBS Lett. PMID 12023038
- Yaseen NR et al. (1999) GTP hydrolysis links initiation and termination of nuclear import on the nucleoporin nup358. J Biol Chem. PMID 10473610
- Akashi M et al. (2005) The orphan nuclear receptor RORalpha regulates circadian transcription of the mammalian core-clock Bmal1. Nat Struct Mol Biol. PMID 15821743
- Grondin B et al. (1997) Direct interaction of the KRAB/Cys2-His2 zinc finger protein ZNF74 with a hyperphosphorylated form of the RNA polymerase II largest subunit. J Biol Chem. PMID 9346935
- Aggarwal VS et al. (2006) Dissection of Tbx1 and Fgf interactions in mouse models of 22q11DS suggests functional redundancy. Hum Mol Genet. PMID 17000704
- Xie Q et al. (2005) Molecular cloning and characterization of a human AIF-like gene with ability to induce apoptosis. J Biol Chem. PMID 15764604
- Liu H et al. (2002) Genetic variation at the 22q11 PRODH2/DGCR6 locus presents an unusual pattern and increases susceptibility to schizophrenia. Proc Natl Acad Sci U S A. PMID 11891283
- Bischoff FR et al. (1995) Co-activation of RanGTPase and inhibition of GTP dissociation by Ran-GTP binding protein RanBP1. EMBO J. PMID 7882974
- Bläser S et al. (2006) Human endothelial cell septins: SEPT11 is an interaction partner of SEPT5. J Pathol. PMID 16767699
- Moon AM et al. (2006) Crkl deficiency disrupts Fgf8 signaling in a mouse model of 22q11 deletion syndromes. Dev Cell. PMID 16399079
- Chen CY et al. (1996) Recruitment of the tinman homolog Nkx-2.5 by serum response factor activates cardiac alpha-actin gene transcription. Mol Cell Biol. PMID 8887666
- Seewald MJ et al. (2002) RanGAP mediates GTP hydrolysis without an arginine finger. Nature. PMID 11832950
- Belangero SI et al. (2019) DGCR2 influences cortical thickness through a mechanism independent of schizophrenia pathogenesis. Psychiatry Res. PMID 30901624
- Magnaghi P et al. (1998) HIRA, a mammalian homologue of Saccharomyces cerevisiae transcriptional co-repressors, interacts with Pax3. Nat Genet. PMID 9731536
- Kaufmann U et al. (2000) The armadillo repeat region targets ARVCF to cadherin-based cellular junctions. J Cell Sci. PMID 11058098
- Rosa RF et al. (2011) Hematological abnormalities and 22q11.2 deletion syndrome. Rev Bras Hematol Hemoter. PMID 23284264
- Heisterkamp N et al. (2008) The human gamma-glutamyltransferase gene family. Hum Genet. PMID 18357469
- Kenmochi N et al. (2001) The human mitochondrial ribosomal protein genes: mapping of 54 genes to the chromosomes and implications for human disorders. Genomics. PMID 11543634
- Macfarlan T et al. (2005) Human THAP7 is a chromatin-associated, histone tail-binding protein that represses transcription via recruitment of HDAC3 and nuclear hormone receptor corepressor. J Biol Chem. PMID 15561719
- Bläser S et al. (2003) Isolation of new splice isoforms, characterization and expression analysis of the human septin SEPT8 (KIAA0202). Gene. PMID 12909369
- Maerki S et al. . PMID 19995937
- Hayashi N et al. (1995) RanBP1, a Ras-like nuclear G protein binding to Ran/TC4, inhibits RCC1 via Ran/TC4. Mol Gen Genet. PMID 7616957
- van Bueren KL et al. (2010) Hes1 expression is reduced in Tbx1 null cells and is required for the development of structures affected in 22q11 deletion syndrome. Dev Biol. PMID 20122914
- Wolf S et al. (2002) Expression of solute carrier 7A4 (SLC7A4) in the plasma membrane is not sufficient to mediate amino acid transport activity. Biochem J. PMID 12049641
- Umeki I et al. (2019) Delineation of LZTR1 mutation-positive patients with Noonan syndrome and identification of LZTR1 binding to RAF1-PPP1CB complexes. Hum Genet. PMID 30368668
- Yamagishi H et al. (2003) Tbx1 is regulated by tissue-specific forkhead proteins through a common Sonic hedgehog-responsive enhancer. Genes Dev. PMID 12533514
- Loppin B et al. (2005) The histone H3.3 chaperone HIRA is essential for chromatin assembly in the male pronucleus. Nature. PMID 16251970